Reaction: L-aspartate (MNXM1364497) + acetate (MNXM26) = N-acetyl-L-aspartate (MNXM2139) + H2O (WATER)
Mass and charge balanced.
Compounds:
- L-aspartate (MNXM1364497; chebi:29991), C4H6NO4, charge -1, SMILES [NH3+][C@@H](CC(=O)[O-])C(=O)[O-]
- acetate (MNXM26; chebi:30089), C2H3O2, charge -1, SMILES CC(=O)[O-]
- N-acetyl-L-aspartate (MNXM2139; chebi:16953), C6H7NO5, charge -2, SMILES CC(=O)N[C@@H](CC(=O)[O-])C(=O)[O-]
- H2O (WATER; mnx:WATER), H2O, charge 0, SMILES [H]O[H]

The same reaction in each source database:
- BiGG: Acetate + L-Aspartate = H2O H2O + N-Acetyl-L-aspartate
- KEGG: N-Acetyl-L-aspartate + H2O <=> Acetate + L-Aspartate
- MetaCyc: N-acetyl-L-aspartate + H2O => L-aspartate + acetate
- Rhea: N-acetyl-L-aspartate + H2O = L-aspartate + acetate
- SABIO-RK: H2O + N-Acetyl-L-aspartate = L-Aspartate + Acetate
- ModelSEED: H2O + N-Acetyl-L-aspartate = Acetate + L-Aspartate
- VMH: Water + N-acetyl-L-aspartate(2-) => L-aspartate + Acetate

Names: N-Acetyl-L-aspartate amidohydrolase; N-acetyl-L-aspartate amidohydrolase; R00488; N-acyl-aliphatic-L-amino acid amidohydrolase; aspartoacylase
EC numbers: 3.5.1.14 (N-acyl-aliphatic-L-amino acid amidohydrolase); 3.5.1.15 (aspartoacylase)
Source identifiers: BiGG NACASPAH, KEGG R00488, MetaCyc RXN-13680, Rhea 59408, SABIO-RK 920, ModelSEED rxn00345, VMH NACASPAH
MetaNetX MNXR106555
